Reaction catalysed:
- 5,6-dihydrouridine(47) in tRNA + NADP(+) = uridine(47) in tRNA + NADPH + H(+)
- 5,6-dihydrouridine(47) in tRNA + NAD(+) = uridine(47) in tRNA + NADH + H(+)
Rhea reactions: 5,6-dihydrouridine(47) in tRNA + NADP(+) = uridine(47) in tRNA + NADPH + H(+) (RHEA:53360); 5,6-dihydrouridine(47) in tRNA + NAD(+) = uridine(47) in tRNA + NADH + H(+) (RHEA:53364)
Cofactors recorded on its proteins: FMN (41)

Swiss-Prot proteins (41 in 41 organisms):
- Arabidopsis thaliana (Mouse-ear cress): At4g38890 (Q9T0J6)
- Aspergillus clavatus (strain ATCC 1007 / CBS 513.65 / DSM 816 / NCTC 3887 / NRRL 1 / QM 1276 / 107): dus3 (A1CNY3)
- Aspergillus fischeri (strain ATCC 1020 / DSM 3700 / CBS 544.65 / FGSC A1164 / JCM 1740 / NRRL 181 / WB 181) (Neosartorya fischeri): dus3 (A1D1U0)
- Aspergillus fumigatus (strain ATCC MYA-4609 / CBS 101355 / FGSC A1100 / Af293) (Neosartorya fumigata): dus3 (Q4WRX4)
- Aspergillus nidulans (strain FGSC A4 / ATCC 38163 / CBS 112.46 / NRRL 194 / M139) (Emericella nidulans): dus3 (Q5BF62)
- Aspergillus niger (strain ATCC MYA-4892 / CBS 513.88 / FGSC A1513): dus3 (A2QAU6)
- Aspergillus oryzae (strain ATCC 42149 / RIB 40) (Yellow koji mold): dus3 (Q2UL89)
- Aspergillus terreus (strain NIH 2624 / FGSC A1156): dus3 (Q0CZL3)
- Botrytis cinerea (strain B05.10) (Noble rot fungus) (Botryotinia fuckeliana): dus3 (A6RMI1)
- Candida albicans (strain SC5314 / ATCC MYA-2876) (Yeast): DUS3 (Q5ALL3)
- Candida glabrata (strain ATCC 2001 / BCRC 20586 / JCM 3761 / NBRC 0622 / NRRL Y-65 / CBS 138) (Yeast) (Nakaseomyces glabratus): DUS3 (Q6FJ14)
- Chaetomium globosum (strain ATCC 6205 / CBS 148.51 / DSM 1962 / NBRC 6347 / NRRL 1970) (Soil fungus): DUS3 (Q2HDP2)
- Coccidioides immitis (strain RS) (Valley fever fungus): DUS3 (Q1E2F4)
- Coprinopsis cinerea (strain Okayama-7 / 130 / ATCC MYA-4618 / FGSC 9003) (Inky cap fungus) (Hormographiella aspergillata): DUS3 (A8NZY7)
- Cryptococcus deneoformans (strain B-3501A) (Cryptococcus neoformans var. neoformans serotype D): DUS3 (P0CN29)
- Cryptococcus deneoformans (strain JEC21 / ATCC MYA-565) (Cryptococcus neoformans var. neoformans serotype D): DUS3 (P0CN28)
- Debaryomyces hansenii (strain ATCC 36239 / CBS 767 / BCRC 21394 / JCM 1990 / NBRC 0083 / IGC 2968) (Yeast) (Torulaspora hansenii): DUS3 (Q6BS64)
- Dictyostelium discoideum (Social amoeba): dus3l (Q54CU9)
- Eremothecium gossypii (strain ATCC 10895 / CBS 109.51 / FGSC 9923 / NRRL Y-1056) (Yeast) (Ashbya gossypii): DUS3 (Q757E3)
- Histoplasma mississippiense (Darling's disease fungus): DUS3 (A6QYC6)
- Homo sapiens (Human): DUS3L (Q96G46)
- Kluyveromyces lactis (strain ATCC 8585 / CBS 2359 / DSM 70799 / NBRC 1267 / NRRL Y-1140 / WM37) (Yeast) (Candida sphaerica): DUS3 (Q6CWM0)
- Lodderomyces elongisporus (strain ATCC 11503 / CBS 2605 / JCM 1781 / NBRC 1676 / NRRL YB-4239) (Yeast) (Saccharomyces elongisporus): DUS3 (A5DTS1)
- Malassezia globosa (strain ATCC MYA-4612 / CBS 7966) (Dandruff-associated fungus): DUS3 (A8PTG4)
- Meyerozyma guilliermondii (strain ATCC 6260 / CBS 566 / DSM 6381 / JCM 1539 / NBRC 10279 / NRRL Y-324) (Yeast) (Candida guilliermondii): DUS3 (A5DBS1)
- Mus musculus (Mouse): Dus3l (Q91XI1)
- Mycosarcoma maydis (Corn smut fungus) (Ustilago maydis): DUS3 (Q4P1U2)
- Neurospora crassa (strain ATCC 24698 / 74-OR23-1A / CBS 708.71 / DSM 1257 / FGSC 987): dus-3 (Q7SG01)
- Oryza sativa subsp. japonica (Rice): Os04g0117600 (Q7XT07)
- Parastagonospora nodorum (strain SN15 / ATCC MYA-4574 / FGSC 10173) (Glume blotch fungus) (Phaeosphaeria nodorum): DUS3 (Q0U9D6)
- Pyricularia oryzae (strain 70-15 / ATCC MYA-4617 / FGSC 8958) (Rice blast fungus) (Magnaporthe oryzae): DUS3 (A4RLF4)
- Rattus norvegicus (Rat): Dus3l (Q3KRC5)
- Saccharomyces cerevisiae (strain ATCC 204508 / S288c) (Baker's yeast): DUS3 (Q06053)
- Saccharomyces cerevisiae (strain YJM789) (Baker's yeast): DUS3 (A7A1S5)
- Scheffersomyces stipitis (strain ATCC 58785 / CBS 6054 / NBRC 10063 / NRRL Y-11545) (Yeast) (Pichia stipitis): DUS3 (A3LUK5)
- Schizosaccharomyces pombe (strain 972 / ATCC 24843) (Fission yeast): dus3 (Q9UTH9)
- Sclerotinia sclerotiorum (strain ATCC 18683 / 1980 / Ss-1) (White mold) (Whetzelinia sclerotiorum): dus3 (A7EKL8)
- Vanderwaltozyma polyspora (strain ATCC 22028 / DSM 70294 / BCRC 21397 / CBS 2163 / NBRC 10782 / NRRL Y-8283 / UCD 57-17) (Kluyveromyces polysporus): DUS3 (A7TQ73)
- Xenopus laevis (African clawed frog): dus3l (Q7ZWS1)
- Xenopus tropicalis (Western clawed frog) (Silurana tropicalis): dus3l (Q28BT8)
- Yarrowia lipolytica (strain CLIB 122 / E 150) (Yeast) (Candida lipolytica): DUS3 (Q6C4K3)

This is EC 1.3.1.89, tRNA-dihydrouridine(47) synthase [NAD(P)(+)].
Other names: tRNA-dihydrouridine synthase 3
Class: Oxidoreductases (EC 1.-.-.-) > Acting on the CH-CH group of donors (EC 1.3.-.-) > With NAD(+) or NADP(+) as acceptor (EC 1.3.1.-)
Comments:
- The enzyme specifically modifies uracil(47) in tRNA.
